mesoporphyrin IX
Oryctolagus cuniculus, Comparative Toxicogenomics Database, MeSH C031468

Mesoporphyrin IX binds to protein:
- HPX (PMID 12042074)
